benazeprilat
Homo sapiens, Comparative Toxicogenomics Database, MeSH C052133

Effects on cell and tissue processes:
- benazeprilat inhibits the reaction [Isoproterenol results in increased vasoconstriction], in Forearm, Blood Vessels (PMID 7721403)
- benazeprilat results in decreased vasoconstriction, in Forearm, Blood Vessels (PMID 7721403)
- Propranolol inhibits the reaction [benazeprilat results in decreased vasoconstriction], in Forearm, Blood Vessels (PMID 7721403)
